IlvY regulon
Shewanella sp MR-4, RegPrecise 3

Biological process: Branched-chain amino acid biosynthesis
Effector: Acetohydroxybutyrate; 2-Acetolactate
Regulator family: LysR
Regulator locus tag: Shewmr4_0360
Regulog: IlvY - Shewanellaceae
Regulator type: Transcription factor
Regulation mode: activator (repressor)
Size: 2 genes in 2 operons
Method: comparative genomics reconstruction; positions are relative to the first gene's start codon

Regulated operons:
Operon ilvC
  Sites: ATTGCATAAAACGCAAT at -147 (score 5.2); ATATCATTTTAAGCAAC at -116 (score 4.8)
  ilvC (Shewmr4_0361): Ketol-acid reductoisomerase (EC 1.1.1.86)
Operon ilvY
  Sites: GTTGCTTAAAATGATAT at -97 (score 4.8); ATTGCGTTTTATGCAAT at -66 (score 5.2)
  ilvY (Shewmr4_0360): HTH-type transcriptional regulator IlvY
